One subsystem of Curated model of A. baumannii ATCC 19606 (BioModels MODEL2406250008), a genome-scale metabolic model of Acinetobacter baumannii ATCC 19606 = CIP 70.34 = JCM 6841: 6 reactions and 4 genes.

reaction | equation | compartment | EC | gene rule | PMID
Nicotinate-nucleotide:dimethylbenzimidazole phospho-D-ribosyltransferase | Nicotinate D-ribonucleotide + Dimethylbenzimidazole -> Nicotinate + N1-(5-Phospho-alpha-D-ribosyl)-5,6-dimethylbenzimidazole | cytoplasm | 2.4.2.21 | PROKKA_03018 | -
N1-(5-Phospho-alpha-D-ribosyl)-5,6-dimethylbenzimidazole + H2O REVERSIBLE_RXN_SIGN alpha-Ribazole + Orthophosphate N1-(5-Phospho-alpha-D-ribosyl)-5,6-dimethylbenzimidazole + H2O | H2O + N1-(5-Phospho-alpha-D-ribosyl)-5,6-dimethylbenzimidazole <-> Orthophosphate + alpha-Ribazole | cytoplasm | 3.1.3.73 | PROKKA_03017 | -
adenosylcobinamide-GDP ribazoletransferase | Adenosine-GDP-cobinamide + alpha-Ribazole -> Cobamide coenzyme + GMP | cytoplasm | 2.7.8.26 | PROKKA_03015 | -
adenosylcobinamide kinase | Adenosyl cobinamide + ATP -> Adenosyl cobinamide phosphate + ADP | cytoplasm | 2.7.1.156 | PROKKA_03019 | -
adenosylcobinamide-phosphate guanylyltransferase | Adenosyl cobinamide phosphate + GTP -> Adenosine-GDP-cobinamide + Diphosphate | cytoplasm | 2.7.7.62 | PROKKA_03019 | -
adenosylcobinamide kinase | Adenosyl cobinamide + GTP -> Adenosyl cobinamide phosphate + GDP | cytoplasm | 2.7.1.156 | PROKKA_03019 | -

Subsystem: Porphyrin and chlorophyll metabolism; rn01100 Metabolic pathways